Omega-9 fatty acid synthesis
Homo sapiens pathway, WikiPathways WP4724
This pathway was inferred from Mus musculus pathway [WP4351_106337.gpml] with a 80.0% conversion rate.
Classified as: unsaturated fatty acid biosynthetic pathway; fatty acid elongation pathway; fatty acid metabolic pathway

This pathway is inspired by the Lipidmaps>Omega-9 and other fatty acids [1].
Omega-9 FAs (Fatty acids) are fats which can be obtained from diet, but also produced endogenously. These lipids are monounsaturated (indicating one double bonds in the lipid tail).The position of the double bond is counted from the tail end of the lipid chain.
This pathway also indicated saturated fats (without a double bond), such as stearic acid, arachidic acid etc.

Interactions:
- Lauric acid leads to Myristic acid (catalysed by FASN)
- Myristic acid leads to Palmitic acid (catalysed by FASN)
- Palmitic acid leads to CoA(16:0) (catalysed by (ACSL1, ACSL3, ACSL4))
- CoA(16:0) leads to CoA(16:1(9Z)) (catalysed by SCD5; Rhea 36932; PMID 15610069)
- CoA(16:0) leads to CoA(18:0) (catalysed by ELOVL6)
- CoA(16:1(9Z)) leads to 16:1(9Z) (catalysed by ACOT2)
- CoA(18:0) leads to CoA(18:1(9Z)) (catalysed by hSCD1; Rhea 19722)
- CoA(18:0) leads to Stearic acid
- CoA(18:0) leads to CoA(20:0) (catalysed by ELOVL3)
- CoA(18:1(9Z)) leads to CoA(18:2(6Z,9Z)) (catalysed by FADS2)
- CoA(18:1(9Z)) leads to Oleic acid
- CoA(18:1(9Z)) leads to CoA(20:1(11Z)) (catalysed by (ELOVL2, ELOVL5))
- CoA(18:2(6Z,9Z)) leads to 18:2(6Z,9Z)
- CoA(18:2(6Z,9Z)) leads to CoA(20:2(8Z,11Z)) (catalysed by (ELOVL2, ELOVL5))
- CoA(20:2(8Z,11Z)) leads to CoA(20:3(5Z,8Z,11Z)) (catalysed by FADS1)
- CoA(20:2(8Z,11Z)) leads to 20:2(8Z,11Z)
- CoA(20:3(5Z,8Z,11Z)) leads to 20:3(5Z,8Z,11Z) (catalysed by Acot1)
- CoA(20:1(11Z)) leads to CoA(22:1(13Z)) (catalysed by (ELOVL2, ELOVL5))
- CoA(22:1(13Z)) leads to cis-erucic acid
- CoA(22:1(13Z)) leads to CoA(24:1(15Z)) (catalysed by (ELOVL2, ELOVL5))
- CoA(24:1(15Z)) leads to 24:1(15Z))
- CoA(20:0) leads to Arachidic acid
- CoA(20:0) leads to CoA(22:0) (catalysed by ELOVL3)
- CoA(22:0) leads to Behenic acid
- CoA(22:0) leads to CoA(24:0) (catalysed by ELOVL1)
- CoA(24:0) leads to Lignoceric acid
- CoA(24:0) leads to CoA(26:0) (catalysed by ELOVL1)
- CoA(26:0) leads to Cerotic acid

Genes and proteins (15): FADS1, ACSL1, SCD5, FASN, ACSL3, ACSL4, ELOVL2, ELOVL5, ELOVL6, ELOVL3, ELOVL1, SCD, FADS2, ACOT1, ACOT2

Metabolites: CoA(20:0) (LIPID MAPS LMFA07050329), Lauric acid (LIPID MAPS LMFA01010012), Myristic acid (LIPID MAPS LMFA01010014), CoA(16:0) (LIPID MAPS LMFA07050360), CoA(16:1(9Z)) (LIPID MAPS LMFA07050359), CoA(18:1(9Z)) (LIPID MAPS LMFA07050356), CoA(18:2(6Z,9Z)) (LIPID MAPS LMFA07050060), CoA(20:1(11Z)) (LIPID MAPS LMFA07050093), CoA(20:2(8Z,11Z)) (LIPID MAPS LMFA07050061), 18:2(6Z,9Z) (LIPID MAPS LMFA07050060), Stearic acid (LIPID MAPS LMFA01010018), 16:1(9Z) (LIPID MAPS LMFA01030056), CoA(18:0) (LIPID MAPS LMFA07050369), Palmitic acid (LIPID MAPS LMFA01010001), CoA(22:0) (LIPID MAPS LMFA07050289), CoA(24:0) (LIPID MAPS LMFA07050372), CoA(26:0) (LIPID MAPS LMFA07050327), Arachidic acid (LIPID MAPS LMFA01010020), Behenic acid (LIPID MAPS LMFA01010022), Lignoceric acid (LIPID MAPS LMFA01010024), Cerotic acid (LIPID MAPS LMFA01010026), CoA(22:1(13Z)) (LIPID MAPS LMFA07050318), CoA(24:1(15Z)) (LIPID MAPS LMFA07050098), 20:2(8Z,11Z) (LIPID MAPS LMFA01030377), CoA(20:3(5Z,8Z,11Z)) (LIPID MAPS LMFA07050062), 20:3(5Z,8Z,11Z) (LIPID MAPS LMFA01030381), Oleic acid (LIPID MAPS LMFA01030002), 24:1(15Z)) (LIPID MAPS LMFA01030377), cis-erucic acid (CAS 112-86-7)

Notes on components:
- SCD5: AKA SCD2, hSCD2. Soucre: [https://www.uniprot.org/uniprot/Q86SK9].
- SCD5: "highly expressed in brain" [PMID:22745828]; "most abundantly expressed in pancreas and brain" [PMID:15610069], "transcripts from adult and foetal tissues exhibit different sizes because of alternative splicing in the non-coding region, suggesting that hSCD2 (aka SCD5, red.) expression is developmentally regulated." [PMID:15610069]
- hSCD1: "SCD catalyzes the insertion of a cis double bond at the delta-9 position into fatty acyl-CoA substrates including palmitoyl-CoA and stearoyl-CoA" Source:[https://www.uniprot.org/uniprot/O00767].
- hSCD1: "predominantly expressed in liver" [PMID:15610069].
- 24:1(15Z)): AKA cis-selacholeic acid
- cis-erucic acid: AKA cis-selacholeic acid
Literature for components:
- SCD5: PMID 15907797
References:
- Dennis EA et al. (2010) A mouse macrophage lipidome. J Biol Chem. PMID 20923771
- Wang J et al. (2005) Characterization of HSCD5, a novel human stearoyl-CoA desaturase unique to primates. Biochem Biophys Res Commun. PMID 15907797
- Zhang S et al. (2005) Characterization of human SCD2, an oligomeric desaturase with improved stability and enzyme activity by cross-linking in intact cells. Biochem J. PMID 15610069